EC 4.2.1.1: carbonic anhydrase (BRENDA) (part 18 of 30)
Reaction: H2CO3 = CO2 + H2O

Pena, K.L.; Castel, S.E.; de Araujo, C.; Espie, G.S.; Kimber, M.S. Structural basis of the oxidative activation of the carboxysomal gamma-carbonic anhydrase, CcmM (2010), Proc. Natl. Acad. Sci. USA, 107, 2455-2460.
Organisms: Thermosynechococcus vestitus
Substrates and products: CO2 + H2O <=> H2CO3
Localisation: carboxysome
Crystal structure: vapor diffusion method, using 1.0 M ammonium sulfate, 0.1 M [bis(2-hydroxyethyl)amino]tris(hydroxymethyl)methane, 1% (w/v) PEG 3350, pH 5.5
Cloning: expressed in Escherichia coli Rosetta DE3 cells
Purification: His-Select column chromatography, gel filtration
Names used: CcmM; gamma-CA; gamma-carbonic anhydrase

Sharma, A.; Bhattacharya, A.; Singh, S. Purification and characterization of an extracellular carbonic anhydrase from Pseudomonas fragi (2009), Process Biochem., 44, 1293-1297.
Organisms: Pseudomonas fragi
Substrates and products: 4-nitrophenyl acetate + H2O -> 4-nitrophenol + acetate; CO2 + H2O <=> H2CO3
Metals and ions: Cd2+ (106.6% relative activity at 1 mM); Fe2+ (102.6% relative activity at 1 mM); not influenced by Cu2+, K+, Na+, Ca2+, and Mg2+; Zn2+ (109.25% relative activity at 1 mM)
Inhibitors (-): acetazolamide; As3+ (37.1% residual activity at 1 mM); azide; bromide; Chlorate; chloride; cyanide; EDTA (71.49% residual activity at 1 mM); fluoride; Hg2+ (40.9% residual activity at 1 mM); Iodide; nitrate; Pb2+ (46.6% residual activity at 1 mM); sulfanilamide; sulfate; thiocyanate
IC50: 0.00002 mM for acetazolamide; 0.0008 mM for cyanide; 0.003 mM for azide; 0.007 mM for sulfanilamide; 1.5 mM for thiocyanate; 29 mM for Iodide; 35 mM for nitrate; 69 mM for bromide; 180 mM for chloride; 200 mM for sulfate; 240 mM for Chlorate; 350 mM for fluoride
Specific activity: the crude supernatant displays a specific activity of 2.44 U/mg, the 4.52fold purified enzyme shows a specific activity of 11.03 U/mg, at 25°C
Expression: up-regulated (the enzyme is induced in presence of CaCO3)
Localisation: extracellular
Subunits: homotrimer (3 * 31000, calculated from the log plot obtained from the relative mobility of the standard proteins in SDS-PAGE)
Molecular weight: 31000 Da (3 * 31000, calculated from the log plot obtained from the relative mobility of the standard proteins in SDS-PAGE); 94000 Da (gel filtration)
pH optimum: 8
Temperature optimum: 35 °C
pH stability: 5-10 (the enzyme retains 100% activity at pH 8.0 while more than 80% enzyme activity is retained in the pH range 7.0-8.5 after 24 h incubation at room temperature, 45% and 65% enzyme activity at pH 5.0 and 10.0 respectively)
Thermal stability: 35-55 °C (stable at 35-45°C, there is a progressive decline in the stability of enzyme following increase in temperature from 35°C to 55°C, the enzyme retains 100% activity at 35°C while 89% and 86% activity is retained at 40°C and 45°C respectively. In contrast, 21.0% residual activity is observed at 55°C following 1 h incubation at the respective temperatures)
Purification: ammonium sulfate fractionation and 4-aminomethylbenzenesulfonamide agarose column chromatography
Names used: carbonic anhydrase

Picaud, S.; Muniz, J.; Kramm, A.; Pilka, E.; Kochan, G.; Oppermann, U.; Yue, W. Crystal structure of human carbonic anhydrase-related protein VIII reveals the basis for catalytic silencing (2009), Proteins, 76, 507-511.
Organisms: Homo sapiens
Protein: CA8 (P35219)
Natural substrates and products: CO2 + H2O <=> H2CO3
Crystal structure: sitting drop vapor diffusion method, using 10% (w/v) PEG 6000, 0.3 M NH4Cl pH 6.3, and 10% (v/v) ethylene glycol
Cloning: expressed in Escherichia coli BL21(DE3) cells
Purification: Ni-Sepharose column chromatography and Superdex S75 gel filtration
Names used: CA VIII; carbonic anhydrase-related protein VIII

Suzuki, K.; Shimizu, S.; Juan, E.C.; Miyamoto, T.; Fang, Z.; Hoque, M.M.; Sato, Y.; Tsunoda, M.; Sekiguchi, T.; Takenaka, A.; Yang, S.Y. Crystallographic study of wild-type carbonic anhydrase alpha CA1 from Chlamydomonas reinhardtii (2010), Acta Crystallogr. Sect. F, 66, 1082-1085.
Organisms: Chlamydomonas reinhardtii
Protein: isozyme alphaCA1
Metals and ions: Zn2+ (two Zn atoms in the alphaCA1 crystal asymmetric unit)
Subunits: dimer (most alphaCA enzymes are monomeric, but alphaCA1 from Chlamydomonas reinhardtii is a dimer that is uniquely stabilized by disulfide bonds, crystal structure determination and analysis)
Crystal structure: purified native isozyme alphaCA1, 0.002 ml of 20 mg/ml protein in 25 mM Tris-HCl, pH 7.5, is mixed with 0.002 ml of reservoir solution, containing 1.0 M ammonium sulfate and 100 mM Tris-HCl, pH 8.5, and equilibrated against 0.7 ml of reservoir solution, 20°C, X-ray diffraction structure determination and analysis at 1.88 A resolution, MAD method
Purification: native enzyme by anion exchange and hydrophobic interaction chromatography, followed by gel filtration
Names used: alphaCA1; carbonic anhydrase

Nishita, T.; Tomita, Y.; Imanari, T.; Ichihara, N.; Orito, K.; Arishima, K. Biochemical and developmental characterization of carbonic anhydrase II from chicken erythrocytes (2011), Acta Vet. Scand., 53, 16.
Organisms: Gallus gallus, Gallus gallus Araucana-chicken
Protein: i.e. WL-chicken, male and female chicken, isozyme CA-II; male and female chicken, isozyme CA-II [Gallus gallus, Gallus gallus Araucana-chicken]
Inhibitors (-): (3-chlorophenyl)(2-thioxo-1H-benzo[d]imidazol-1-yl)methanone [Gallus gallus]; (E)-3-phenyl-1-(2-thioxobenzo[d]oxazol-3(2H)-yl)prop-2-en-1-one (36% inhibition) [Gallus gallus]; 1,3-benzoxazole-2(3H)-thione [Gallus gallus]; 1,3-diacetyl-1H-benzo[d]imidazol-2(3H)-one (10% inhibition) [Gallus gallus]; 1,3-diacetylbenzimidazole-2-thione [Gallus gallus]; 1,3-dihydro-2H-benzimidazole-2-thione [Gallus gallus]; 1-(2-thioxo-1H-benzo[d]imidazol-1-yl)-3-phenylpropan-1-one [Gallus gallus]; 1-(2-thioxo-1H-benzo[d]imidazol-1-yl)ethanone [Gallus gallus]; 1-(2-thioxo-1H-benzo[d]imidazol-1-yl)hexan-1-one [Gallus gallus]; 1-(2-thioxo-1H-benzo[d]imidazol-1-yl)propan-1one [Gallus gallus]; 1-(2-thioxobenzo[d]oxazol-3(2H)-yl)decan-1-one [Gallus gallus]; 1-(2-thioxobenzo[d]oxazol-3(2H)-yl)ethanone [Gallus gallus]; 1-(2-thioxobenzo[d]oxazol-3(2H)-yl)hexadecan-1-one [Gallus gallus]; 1-(2-thioxobenzo[d]oxazol-3(2H)-yl)hexan-1-one [Gallus gallus]; 1-(2-thioxobenzo[d]oxazol-3(2H)-yl)propan-1-one [Gallus gallus]; 1-(2-Tthioxo-1H-benzo[d]imidazol-1-yl)butan-1-one [Gallus gallus]; 1-(3-acetyl-1,2-dihydro-2-thioxobenzo[d]imidazol-1-yl)hexan-1-one [Gallus gallus]; 1-(3-ethyl-1,2-dihydro-2-thioxobenzo[d]imidazole-1-yl)ethanone [Gallus gallus]; 1-ethyl-1H-benzo[d]imidazole-2(3H)-thione (28% inhibition) [Gallus gallus]; 2-phenoxy-1-(2-thioxobenzo[d]oxazol-3(2H)-yl)ethanone [Gallus gallus]; 2-phenyl-1-(2-thioxobenzo[d]oxazol-3(2H)-yl)ethanone [Gallus gallus]; 3-acetylbenzo[d]oxazol-2(3H)-one [Gallus gallus]; 3-cyclohexyl-1-(2-thioxobenzo[d]oxazol-3(2H)-yl)propan-1-one [Gallus gallus]; 3-ethylbenzo[d]oxazole-2(3H)-thione (17% inhibition) [Gallus gallus]; 3-hexanoylbenzo[d]oxazol-2(3H)-one [Gallus gallus]; 3-phenyl-1-(2-thioxobenzo[d]oxazol-3(2H)-yl)propan-1-one [Gallus gallus]; 4-phenyl-1-(2-thioxobenzo[d]oxazol-3(2H)-yl)butan-1-one [Gallus gallus]; benzyl 2-thioxobenzo[d]oxazol-3(2H)-carboxylate [Gallus gallus]; methyl 2-sulfanylbenzo[d]oxazole-5-carboxylate (27% inhibition) [Gallus gallus]; methyl-3-(3-phenylpropanoyl)-2,3-dihydro-2-thioxobenzo[d]oxazole-5-carboxylate [Gallus gallus]
IC50: 0.0001 mM for 1,3-diacetyl-1H-benzo[d]imidazol-2(3H)-one (pH 7.4, 37°C) [Gallus gallus]; 0.005 mM for 1,3-diacetylbenzimidazole-2-thione (pH 7.4, 37°C) [Gallus gallus]; 0.012 mM for 1-(3-acetyl-1,2-dihydro-2-thioxobenzo[d]imidazol-1-yl)hexan-1-one (pH 7.4, 37°C) [Gallus gallus]; 0.016 mM for 1-(2-thioxo-1H-benzo[d]imidazol-1-yl)hexan-1-one (pH 7.4, 37°C) [Gallus gallus]; 0.017 mM for 1-(2-thioxo-1H-benzo[d]imidazol-1-yl)ethanone (pH 7.4, 37°C) [Gallus gallus]; 0.017 mM for 1-(2-thioxobenzo[d]oxazol-3(2H)-yl)hexadecan-1-one (pH 7.4, 37°C) [Gallus gallus]; 0.019 mM for 1-(3-ethyl-1,2-dihydro-2-thioxobenzo[d]imidazole-1-yl)ethanone (pH 7.4, 37°C) [Gallus gallus]; 0.019 mM for 4-phenyl-1-(2-thioxobenzo[d]oxazol-3(2H)-yl)butan-1-one (pH 7.4, 37°C) [Gallus gallus]; 0.02 mM for 3-cyclohexyl-1-(2-thioxobenzo[d]oxazol-3(2H)-yl)propan-1-one (pH 7.4, 37°C) [Gallus gallus]; 0.02 mM for 1-(2-Tthioxo-1H-benzo[d]imidazol-1-yl)butan-1-one (pH 7.4, 37°C) [Gallus gallus]; 0.021 mM for methyl-3-(3-phenylpropanoyl)-2,3-dihydro-2-thioxobenzo[d]oxazole-5-carboxylate (pH 7.4, 37°C) [Gallus gallus]; 0.024 mM for 3-phenyl-1-(2-thioxobenzo[d]oxazol-3(2H)-yl)propan-1-one (pH 7.4, 37°C) [Gallus gallus]; 0.025 mM for 1-(2-thioxobenzo[d]oxazol-3(2H)-yl)decan-1-one (pH 7.4, 37°C) [Gallus gallus]; 0.026 mM for 1-(2-thioxo-1H-benzo[d]imidazol-1-yl)propan-1one (pH 7.4, 37°C) [Gallus gallus]; 0.029 mM for 1-(2-thioxo-1H-benzo[d]imidazol-1-yl)-3-phenylpropan-1-one (pH 7.4, 37°C) [Gallus gallus]; 0.029 mM for 1-(2-thioxobenzo[d]oxazol-3(2H)-yl)hexan-1-one (pH 7.4, 37°C) [Gallus gallus]; 0.042 mM for 1-(2-thioxobenzo[d]oxazol-3(2H)-yl)ethanone (pH 7.4, 37°C) [Gallus gallus]; 0.048 mM for 1-(2-thioxobenzo[d]oxazol-3(2H)-yl)propan-1-one (pH 7.4, 37°C) [Gallus gallus]; 0.062 mM for 2-phenoxy-1-(2-thioxobenzo[d]oxazol-3(2H)-yl)ethanone (pH 7.4, 37°C) [Gallus gallus]; 0.069 mM for 2-phenyl-1-(2-thioxobenzo[d]oxazol-3(2H)-yl)ethanone (pH 7.4, 37°C) [Gallus gallus]; 0.07 mM for (3-chlorophenyl)(2-thioxo-1H-benzo[d]imidazol-1-yl)methanone (pH 7.4, 37°C) [Gallus gallus]; 0.556 mM for benzyl 2-thioxobenzo[d]oxazol-3(2H)-carboxylate (pH 7.4, 37°C) [Gallus gallus]
Specific activity: isozyme CA-II from erythrocytes is 7.8fold more active than CA-I [Gallus gallus]
Function: physiological function (the enzyme from chicken has an important role in eggshell formation) [Gallus gallus]
Source tissue: erythrocyte (developmental expression profile of CA-II in erythrocytes of male and female chicken, age-related changes of CA-II levels in erythrocytes, overview) [Gallus gallus]; the concentration of CA-II in the erythrocytes of WL-chicken is much higher than that in erythrocytes from Araucana-chicken [Gallus gallus]
Purification: native enzyme from erythrocytes by gel filtration and electrofocusing [Gallus gallus]
Names used: CA-II [Gallus gallus]; carbonic anhydrase II [Gallus gallus]

Avvaru, B.S.; Arenas, D.J.; Tu, C.; Tanner, D.B.; McKenna, R.; Silverman, D.N. Comparison of solution and crystal properties of Co(II)-substituted human carbonic anhydrase II (2010), Arch. Biochem. Biophys., 502, 53-59.
Organisms: Homo sapiens
Protein: CA2 (P00918)
Natural substrates and products: H2CO3 <=> CO2 + H2O
Metals and ions: Co2+ (removal of Zn2+ and preparation of Co(II)-substituted carbonic anhydrase II, Co(II)-HCA II. Change in metal coordination from tetrahedral at pH 11.0 to a coordination consistent with a mixed population of both tetrahedral and penta-coordinate at pH 8.5 to an octahedral geometry characteristic of the oxidized enzyme Co(III)-HCA II at pH 6.0); Zn2+ (required)
Inhibitors (-): no inhibition of HCA II by citrate and no conformational changes of amino-acid side chains as a result of the use of citrate at pH 6.0-11.0
pH range: change in metal coordination from tetrahedral at pH 11.0 to a coordination consistent with a mixed population of both tetrahedral and penta-coordinate at pH 8.5 to an octahedral geometry characteristic of the oxidized enzyme Co(III)-HCA II at pH 6.0; 6-11
Crystal structure: purified recombinant HCA II, crystals are prepared at pH 6.0, pH 8.5, and pH 11.0, hanging drop vapor diffusion method, crystal preparation from apo-Co(II)-HCA II by mixing 0.005 ml of protein solution with 0.005 ml of precipitant solution, containing 1.4 M sodium citrate, and 100 mM Tris-HCl, pH 9.0, at room temperature, and soaking of the crystals in 100 mM CoCl2, 1.4 M sodium citrate, 50 mM Tris-Cl, 50 mM 3-(cyclohexylamino)propanesulfonic acid with pH values of 6.0, 8.5 and 11.0, respectively, 2-3days, X-ray diffraction structure determination and analysis at 1.5-1.6 A resolution
Cloning: expression of HCA II in Escherichia coli strain BL21
Purification: recombinant HCA II from Escherichia coli strain BL21
Names used: carbonic anhydrase II; HCA II

Mikulski, R.; Avvaru, B.S.; Tu, C.; Case, N.; McKenna, R.; Silverman, D.N. Kinetic and crystallographic studies of the role of tyrosine 7 in the active site of human carbonic anhydrase II (2011), Arch. Biochem. Biophys., 506, 181-187.
Organisms: Homo sapiens
Reaction and mechanism: H2CO3 = CO2 + H2O (the rate limiting step in catalysis of bicarbonate dehydration by HCA II is an intramolecular proton transfer from His64 to the zinc-bound hydroxide)
Natural substrates and products: H2CO3 <=> CO2 + H2O
Substrates and products: the enzyme also shows esterase activity in 4-nitrophenylacetate hydrolysis
Metals and ions: Zn2+ (required. The side chain of Tyr7 in HCA II extends into the active-site cavity about 7 A from the catalytic zinc atom)
kcat/KM: Km/kcat values for 4-nitrophenylacetate hydrolysis by wild-type and mutant enzymes, overview
Variants: replacement of Tyr7 with eight other amino acids has no effect on the interconversion of bicarbonate and CO2, but in some cases causes enhancements in the rate constant of proton transfer by nearly 10fold. Mutant variants at position 7 show a melting temperature approximately 8°C lower than that of the wild-type enzyme; Y7A (site-directed mutagenesis); Y7D (site-directed mutagenesis); Y7F (site-directed mutagenesis); Y7I (site-directed mutagenesis, replacement of Tyr7 with Ile has no effect on the interconversion of bicarbonate and CO2, but enhances intramolecular proton transfer approximately twofold. No changes occur in the ordered solvent structure in the active-site cavity or in the conformation of the side chain of the proton shuttle His64, while the first 11 residues of the amino-terminal chain in Y7I HCA II assume an alternate conformation compared to the wild-type enzyme); Y7N (site-directed mutagenesis); Y7R (site-directed mutagenesis); Y7S (site-directed mutagenesis); Y7W (site-directed mutagenesis)
pH optimum: 8 (assay at)
pH range: pH profiles for the hydration of CO2 catalyzed by wild-type HCA II and mutant Y7I HCA II, overview
Temperature optimum: 25 °C (assay at)
Names used: carbonic anhydrase II; HCA II

Hoffmann, K.M.; Samardzic, D.; Heever, K.; Rowlett, R.S. Co(II)-substituted Haemophilus influenzae beta-carbonic anhydrase: spectral evidence for allosteric regulation by pH and bicarbonate ion (2011), Arch. Biochem. Biophys., 511, 80-87.
Organisms: Haemophilus influenzae
Natural substrates and products: H2CO3 <=> CO2 + H2O
Metals and ions: Co2+ (preparation of a Co(II)-substituted HICA, Co-HICA. Co(II)-substituted HICA, Co-HICA, has comparable, 20% enhanced kcat and 2.3fold increased Km/kcat compared to that of the wild-type enzyme); Zn2+ (required, can be substituted by Co2+)
Inhibitors (-): bicarbonate (is hypothesized to be an allosteric inhibitor of HICA)
KM: steady-state kinetic analysis of the Co2+-substituted enzyme, overview
Subunits: overall secondary and tertiary structure of Co-HICA differ from wild-type Zn-enzyme structure, active R-state and inactive T-state conformations, overview; tetramer (recombinant Co-HICA, the crystal structure shows a four-coordinate geometry for Co-HICA with pH-dependent changes in the absorption spectrum of Co-HICA, overview)
Molecular weight: 100000 Da (about, recombinant Co-HICA, gel filtration)
pH optimum: 8 (and above)
pH range: 6.5-10.5 (pH profile, pH-dependent changes in the absorption spectrum of Co-HICA including an increase in molar absorptivity and a red shift of a 580 nm peak with decreasing pH, correlate with the pH-dependence of kcat/Km, overview)
Temperature optimum: 25 °C (assay at)
Crystal structure: purified recombinant Co-HICA by hanging drop vapor diffusion, 10 mg/ml protein crystallized in 0.2 M sodium acetate, 0.1 M Tris-HCl, pH 8.5, 0.1 M (NH4)2SO4, and 27% PEG 4000, 22°C, several days, X-ray diffraction structure determination and analysis at 2.5 A resolution
Cloning: overexpression of HICA in Escherichia coli in minimal media supplemented with CoCl2
Purification: recombinant Co-HICA from Escherichia coli by gel filtration
Names used: beta-carbonic anhydrase; carbonate hydrolyase; HICA

Rowlett, R.S.; Hoffmann, K.M.; Failing, H.; Mysliwiec, M.M.; Samardzic, D. Evidence for a bicarbonate escort site in Haemophilus influenzae beta-carbonic anhydrase (2010), Biochemistry, 49, 3640-3647.
Organisms: Haemophilus influenzae
Protein: can (P45148)
Reaction and mechanism: H2CO3 = CO2 + H2O (reaction mechanism, overview)
Natural substrates and products: H2CO3 <=> CO2 + H2O
Substrates and products: H2CO3 <=> CO2 + H2O (bicarbonate binding mode and binding structure, overview); type II beta-carbonic anhydrases have a characteristic triad of non-catalytic residues, i.e. Trp39, Arg64, and Tyr181 in HICA, about 8 A away from the active site zinc ion that can bind bicarbonate ion. The studied anion binding site along the dimerization interface of HICA is an escort site that represents an intermediate along the ingress/egress route of bicarbonate ion to/from the allosteric binding site, overview. The mechanism of sulfate activation of HICA is the result of sulfate ion competing for bicarbonate at this escort site, preventing passage of bicarbonate from bulk solution to its allosteric site. The noncatalytic bicarbonate ion is a negative allosteric effector that stabilizes an inactive, T-state conformation of the enzyme, where Asp44 displaces the catalytically essential zinc-bound water. Type II beta-CAs can also adopt an active, R-state conformation in which Asp44 pairs with Arg46, allowing the coordination of the catalytically essential water molecule to the active site zinc ion. The noncatalytic bicarbonate ion stabilizes the inactive T state. The steric bulk of the Val47 side chain displaces bicarbonate from the allosteric binding site in the R state, and thus provides the necessary steric coupling mechanism between the bicarbonate binding and the adopted allosteric state
Metals and ions: sulfate (the sulfate ion competes with the bicarbonate ion for the binding site near the active site affecting the allosteric regulation of the enzyme, binding structure in wild-type an dmutant enzymes, overview); Zn2+ (a zinc-metalloenzyme)
KM: steady-state kinetics, overview
Function: evolution (HICA is a type II member of the beta-carbonic anhydrase family)
Variants: G41A (the mutant has kcat/Km values similar to wild-type enzyme, and exhibits a similar dramatic decrease in catalytic activity at pH values below pH 8.0, but HICA-G41A is serendipitously found to bind sulfate ion or bicarbonate ion near pairs of Glu50 and Arg64 residues located on the dimerization interface, 2 of 12 chains in the asymmetric unit bind bicarbonate ion exclusively at the dimerization interface, while the remaining 10 chains bind bicarbonate ion exclusively at the allosteric site); V47A (the mutant has kcat/Km values similar to wild-type enzyme, and exhibits a similar dramatic decrease in catalytic activity at pH values below pH 8.0, but HICA-V47A is serendipitously found to bind sulfate ion or bicarbonate ion near pairs of Glu50 and Arg64 residues located on the dimerization interface, bicarbonate ions simultaneously bind to both the dimerization interface and the allosteric sites)
Subunits: the studied anion binding site along the dimerization interface of HICA is an escort site that represents an intermediate along the ingress/egress route of bicarbonate ion to/from the allosteric binding site, overview. Type II beta-CAs can also adopt an active, R-state conformation in which Asp44 pairs with Arg46, allowing the coordination of the catalytically essential water molecule to the active site zinc ion. The noncatalytic bicarbonate ion stabilizes the inactive T state
Temperature optimum: 25 °C (assay at)
Crystal structure: purified wild-type and mutant enzymes, 12 mg/ml protein mixed with 0.7 M sodium potassium tartrate, 0.10 M HEPES, pH 7.5, for tetragonal crystals and with 1.8 M ammonium sulfate, 4% PEG 400, 0.10 M HEPES, pH 7.5, for monoclinic crystals, 22°C, 2-3 days, crystals are soaked for 1-2 min in artificial mother liquor plus either 30% glucose or 30% glucose and 100 mM NaHCO3, X-ray diffraction structure determination and analysis
Cloning: overexpression of wild-type enzyme and mutants V47A and G41A in Escherichia coli
Purification: recombinant mutants V47A and G41A to homogeneity from Escherichia coli by ion exchange and hydrophobic interaction chromatography, and gel filtration
Names used: beta-carbonic anhydrase; HICA; HICA is a type II member of the beta-carbonic anhydrase family

Domsic, J.F.; Williams, W.; Fisher, S.Z.; Tu, C.; Agbandje-McKenna, M.; Silverman, D.N.; McKenna, R. Structural and kinetic study of the extended active site for proton transfer in human carbonic anhydrase II (2010), Biochemistry, 49, 6394-6399.
Organisms: Homo sapiens
Natural substrates and products: H2CO3 <=> CO2 + H2O
Substrates and products: H2CO3 <=> CO2 + H2O (the proton transfer from a zinc-bound water molecule to the proton shuttle His64, along a hydrogen-bonded water network, limits the reaction velocity of CO2 hydration. The side chain of His64 occupies two conformations in wild-type HCA II, pointing inward toward the zinc or outward toward bulk solvent. The enzyme shows a significant extension of the effective active site of HCA II from the zinc-bound water at the base of the conical cavity in the enzyme to Lys170 near the rim of the cavity); the enzyme also shows esterase activity in 4-nitrophenylacetate hydrolysis
Metals and ions: Zn2+ (required for catalysis, the side chain of His64 occupies two conformations in wild-type HCA II, pointing inward toward the zinc or outward toward bulk solvent)
Variants: K170A (site-directed mutagenesis, the active site residue K170 is located near the side chain of His64, but over 15 A away from the active site zinc. The mutation leads to His64 inward conformation associated with a decrease in the pKa of His64 and an increase in the rate constant for proton transfer compared to the wild-type HCA II); K170D (site-directed mutagenesis, the active site residue K170 is located near the side chain of His64, but over 15 A away from the active site zinc. The mutation leads to His64 inward conformation associated with a decrease in the pKa of His64 and an increase in the rate constant for proton transfer compared to the wild-type HCA II); K170E (site-directed mutagenesis, the active site residue K170 is located near the side chain of His64, but over 15 A away from the active site zinc. The mutation leads to His64 inward conformation associated with a decrease in the pKa of His64 and an increase in the rate constant for proton transfer compared to the wild-type HCA II); K170H (site-directed mutagenesis, the active site residue K170 is located near the side chain of His64, but over 15 A away from the active site zinc. The mutation leads to His64 inward conformation associated with a decrease in the pKa of His64 and an increase in the rate constant for proton transfer compared to the wild-type HCA II)
Crystal structure: purified recombinant K170 HCA II variants, hanging drop vapour diffusion method, 2-3days, X-ray diffraction structure determination at room temperature and analysis
Cloning: expression of wild-type and mutant enzymes in Escherichia coli strain BL21(DE3)pLysS
Purification: recombinant wild-type and mutant enzymes from Escherichia coli strain BL21(DE3)pLysS by affinity chromatography on a 4-(aminomethyl)-benzene-sulfonamide resin
Names used: carbonic anhydrase II

Li, Y.; Wang, H.; Tu, C.; Shiverick, K.T.; Silverman, D.N.; Frost, S.C. Role of hypoxia and EGF on expression, activity, localization and phosphorylation of carbonic anhydrase IX in MDA-MB-231 breast cancer cells (2011), Biochim. Biophys. Acta, 1813, 159-167.
Organisms: Homo sapiens
Protein: isozyme CAIX
Metals and ions: Zn2+ (a zinc metalloenzyme)
Function: EGF induces CAIX translocation to lipid rafts but not its phosphorylation; physiological function (CAIX is a zinc metalloenzyme that catalyzes the reversible hydration of CO2. CAIX expression is strongly induced by hypoxia and is significantly associated with tumor grade and poor survival)
Expression: up-regulated (CAIX expression is 5-7fold induced by hypoxia and is significantly associated with tumor grade and poor survival, overview)
Localisation: plasma membrane (CAIX is the only membrane-associated carbonic anhydrase inMDA-MB-231 cells. EGF induces CAIX translocation to lipid rafts)
Source tissue: MDA-MB-231 cell (CAIX is localized in lipid rafts); CAIX is overexpressed in many types of cancer, including breast cancer, but is most frequently absent in corresponding normal tissues
Post-translational modification: glycoprotein (CAIX exists predominantly as a dimeric, high-mannose N-linked glycoprotein); phosphoprotein (CAIX tyrosine phosphorylation in the cytoplasmic domain. EGF induces CAIX translocation to lipid rafts but not its phosphorylation)
Subunits: dimer (2 * 54000-58000, SDS-PAGE); the active form of CAIX in the MDA-MB-231 breast cancer cell line is dimeric but that neither lipid raft localization nor phosphorylation are likely required for its dimerization or activity
Names used: CAIX; carbonic anhydrase IX

Tsikou, D.; Stedel, C.; Kouri, E.D.; Udvardi, M.K.; Wang, T.L.; Katinakis, P.; Labrou, N.E.; Flemetakis, E. Characterization of two novel nodule-enhanced alpha-type carbonic anhydrases from Lotus japonicus (2011), Biochim. Biophys. Acta, 1814, 496-504.
Organisms: Lotus japonicus, Lotus japonicus Gifu B-129
Protein: caa1 (A7DX12), caa2 (A7DX13) (caa1 (A7DX12): isozyme LjCAA1; isozymes LjCAA1 and LjCAA2; caa2 (A7DX13): isozyme LjCAA2; isozymes LjCAA1 and LjCAA2) [Lotus japonicus, Lotus japonicus Gifu B-129]
Metals and ions: Zn2+ (required, binding structure modelling, overview) [Lotus japonicus]
KM: Michaelis-Menten kinetics, overview [Lotus japonicus]
Function: physiological function (isozyme LjCAA1 is involved in nitrogen ficxation/assimilation, but may also be involved in biochemical and physiological processes not directly linked to nitrogen fixation/assimilation) [Lotus japonicus]; physiological function (isozyme LjCAA2 is involved in nitrogen fixation/assimilation, but may also be involved in biochemical and physiological processes not directly linked to nitrogen fixation/assimilation) [Lotus japonicus]
Expression: down-regulated (the gene encoding isozyme LjCAA1 is slightly to moderately down-regulated in ineffective nodules formed by mutant Mesorhizobium loti strains) [Lotus japonicus]; down-regulated (the gene encoding isozyme LjCAA2 is slightly to moderately down-regulated in ineffective nodules formed by mutant Mesorhizobium loti strains) [Lotus japonicus]
Source tissue: expression patterns of isozymes LjCAA1 and LjCAA2 by in situ hybridization, both are expressed in nodule inner cortical cells, vascular bundles and central tissue, overview [Lotus japonicus]; root nodule (inner cortical cells, both genes encoding LjCAA1 and LjCAA2 code for nodule enhanced carbonic anhydrase isoforms, which are induced early during nodule development, overview) [Lotus japonicus]
Subunits: x * 30294.62, isozyme LjCAA1, sequence calculation [Lotus japonicus]; x * 30740.77, isozyme LjCAA2, sequence calculation [Lotus japonicus]; molecular modeling, overview [Lotus japonicus]
pH optimum: 6.3 (bicarbonate dehydration assay at) [Lotus japonicus]; 7.5 (CO2 hydration assay at) [Lotus japonicus]
Temperature optimum: 4 °C (assay at) [Lotus japonicus]
pI: 6.63 (isozyme LjCAA2, sequence calculation) [Lotus japonicus]; 9.05 (isozyme LjCAA1, sequence calculation) [Lotus japonicus]
Cloning: isozyme LjCAA1, DNA and amino acid sequence determination and analysis, sequence comparisons and phylogenetic tree, expression analysis by quantitative real-time RT-PCR, and spatial expression profiling, recombinant expression of His-tagged isozyme in Escherichia coli strain BL21(DE3) [Lotus japonicus]; isozyme LjCAA2, DNA and amino acid sequence determination and analysis, sequence comparisons and phylogenetic tree, expression analysis by quantitative real-time RT-PCR, and spatial expression profiling, recombinant expression of His-tagged isozymes in Escherichia coli strain BL21(DE3) [Lotus japonicus]
Purification: recombinant His-tagged isozyme from Escherichia coli strain BL21(DE3) by nickel affinity chromatography [Lotus japonicus]
Names used: alpha-type carbonic anhydrase [Lotus japonicus]; CAA1 [Lotus japonicus]; CAA2 [Lotus japonicus]

Maresca, A.; Scozzafava, A.; Supuran, C.T. 7,8-disubstituted- but not 6,7-disubstituted coumarins selectively inhibit the transmembrane, tumor-associated carbonic anhydrase isoforms IX and XII over the cytosolic ones I and II in the low nanomolar/subnanomolar range (2010), Bioorg. Med. Chem. Lett., 20, 7255-7258.
Organisms: Homo sapiens
Protein: isozymes hCA I, hCA II, hCA IX, and hCA XII
Metals and ions: Zn2+ (required)
Inhibitors (-): 2-adamantylethyl 7-methoxy-2-oxo-2H-chromene-8-carboxylate; 6-(1-hydroxy-3-methylbutyl)-7-methoxy-2H-chromen-2-one; 6-acetyl-7-(benzyloxy)-2H-chromen-2-one; 6-acetyl-7-adamantylethoxy-2H-chromen-2-one; 6-acetyl-7-butoxy-2H-chromen-2-one; 6-acetyl-7-ethoxy-2H-chromen-2-one; 6-acetyl-7-hydroxy-2H-chromen-2-one; 6-acetyl-7-methoxy-2H-chromen-2-one; 6-acetyl-7-propoxy-2H-chromen-2-one; 7-ethoxy-8-propanoyl-2H-chromen-2-one; 7-hydroxy-6-propanoyl-2H-chromen-2-one; 7-hydroxy-8-propanoyl-2H-chromen-2-one; 7-methoxy-8-propanoyl-2H-chromen-2-one; 8-acetyl-7-(benzyloxy)-2H-chromen-2-one; 8-acetyl-7-butoxy-2H-chromen-2-one; 8-acetyl-7-ethoxy-2H-chromen-2-one; 8-acetyl-7-hydroxy-2H-chromen-2-one; 8-acetyl-7-methoxy-2H-chromen-2-one; 8-acetyl-7-propoxy-2H-chromen-2-one; 8-propanoyl-7-propoxy-2H-chromen-2-one; coumarin; synthesis of two series of disubstituted coumarins incorporating ether and acetyl/propionyl moieties in positions 6,7 and 7,8 of the heterocyclic ring. The compounds are very weak or ineffective as inhibitors of the housekeeping, offtarget isozymes CA I and CA II. The 6,7-disubstituted series show ineffective inhibition also for the transmembrane tumor-associated isoforms CA IX and XII, whereas the corresponding isomeric 7,8-disubstituted coumarins show nanomolar/subnanomolar inhibition of CA IX/XII, overview. No inhibition by 12 and 13; umbelliferone
Ki: 0.00000098 mM for 8-acetyl-7-propoxy-2H-chromen-2-one (inhibition of isozyme hCA XII, pH not specified in the publication, temperature not specified in the publication); 0.000001 mM for 8-acetyl-7-ethoxy-2H-chromen-2-one (inhibition of isozyme hCA XII, pH not specified in the publication, temperature not specified in the publication); 0.0000088 mM for 8-acetyl-7-butoxy-2H-chromen-2-one (inhibition of isozyme hCA XII, pH not specified in the publication, temperature not specified in the publication); 0.0000224 mM for 8-acetyl-7-(benzyloxy)-2H-chromen-2-one (inhibition of isozyme hCA XII, pH not specified in the publication, temperature not specified in the publication); 0.0000263 mM for 7-methoxy-8-propanoyl-2H-chromen-2-one (inhibition of isozyme hCA XII, pH not specified in the publication, temperature not specified in the publication); 0.0000315 mM for 2-adamantylethyl 7-methoxy-2-oxo-2H-chromene-8-carboxylate (inhibition of isozyme hCA XII, pH not specified in the publication, temperature not specified in the publication); 0.0000332 mM for 7-ethoxy-8-propanoyl-2H-chromen-2-one (inhibition of isozyme hCA XII, pH not specified in the publication, temperature not specified in the publication); 0.0000378 mM for 7-methoxy-8-propanoyl-2H-chromen-2-one (inhibition of isozyme hCA IX, pH not specified in the publication, temperature not specified in the publication); 0.0000384 mM for 8-propanoyl-7-propoxy-2H-chromen-2-one (inhibition of isozyme hCA XII, pH not specified in the publication, temperature not specified in the publication); 0.0000467 mM for 7-ethoxy-8-propanoyl-2H-chromen-2-one (inhibition of isozyme hCA IX, pH not specified in the publication, temperature not specified in the publication); 0.0000486 mM for 6-(1-hydroxy-3-methylbutyl)-7-methoxy-2H-chromen-2-one (inhibition of isozyme hCA XII, pH not specified in the publication, temperature not specified in the publication); 0.0000502 mM for 8-propanoyl-7-propoxy-2H-chromen-2-one (inhibition of isozyme hCA IX, pH not specified in the publication, temperature not specified in the publication); 0.0000545 mM for 6-(1-hydroxy-3-methylbutyl)-7-methoxy-2H-chromen-2-one (inhibition of isozyme hCA IX, pH not specified in the publication, temperature not specified in the publication); 0.0000567 mM for 8-acetyl-7-propoxy-2H-chromen-2-one (inhibition of isozyme hCA IX, pH not specified in the publication, temperature not specified in the publication); 0.0000582 mM for 7-hydroxy-8-propanoyl-2H-chromen-2-one (inhibition of isozyme hCA IX, pH not specified in the publication, temperature not specified in the publication); 0.000059 mM for 6-(1-hydroxy-3-methylbutyl)-7-methoxy-2H-chromen-2-one (inhibition of isozyme hCA II, pH not specified in the publication, temperature not specified in the publication); 0.0000609 mM for 8-acetyl-7-methoxy-2H-chromen-2-one (inhibition of isozyme hCA XII, pH not specified in the publication, temperature not specified in the publication); 0.0000612 mM for 8-acetyl-7-butoxy-2H-chromen-2-one (inhibition of isozyme hCA IX, pH not specified in the publication, temperature not specified in the publication); 0.0000617 mM for 7-hydroxy-8-propanoyl-2H-chromen-2-one (inhibition of isozyme hCA XII, pH not specified in the publication, temperature not specified in the publication); 0.0000619 mM for 8-acetyl-7-hydroxy-2H-chromen-2-one (inhibition of isozyme hCA XII, pH not specified in the publication, temperature not specified in the publication); 0.0000639 mM for 2-adamantylethyl 7-methoxy-2-oxo-2H-chromene-8-carboxylate (inhibition of isozyme hCA IX, pH not specified in the publication, temperature not specified in the publication); 0.0000708 mM for 8-acetyl-7-ethoxy-2H-chromen-2-one (inhibition of isozyme hCA IX, pH not specified in the publication, temperature not specified in the publication); 0.0000723 mM for 8-acetyl-7-(benzyloxy)-2H-chromen-2-one (inhibition of isozyme hCA IX, pH not specified in the publication, temperature not specified in the publication)
Ki: 0.000073 mM for 8-acetyl-7-hydroxy-2H-chromen-2-one (inhibition of isozyme hCA IX, pH not specified in the publication, temperature not specified in the publication); 0.000078 mM for 6-(1-hydroxy-3-methylbutyl)-7-methoxy-2H-chromen-2-one (inhibition of isozyme hCA I, pH not specified in the publication, temperature not specified in the publication); 0.0000783 mM for 8-acetyl-7-methoxy-2H-chromen-2-one (inhibition of isozyme hCA IX, pH not specified in the publication, temperature not specified in the publication); 0.0001 mM for coumarin (inhibition of isozyme hCA I, pH not specified in the publication, temperature not specified in the publication); 0.0001 mM for coumarin (inhibition of isozyme hCA II, pH not specified in the publication, temperature not specified in the publication); 0.000482 mM for umbelliferone (inhibition of isozyme hCA II, pH not specified in the publication, temperature not specified in the publication); 0.000754 mM for umbelliferone (inhibition of isozyme hCA I, pH not specified in the publication, temperature not specified in the publication); 0.0031 mM for coumarin (inhibition of isozyme hCA XII, pH not specified in the publication, temperature not specified in the publication); 0.00654 mM for 6-acetyl-7-methoxy-2H-chromen-2-one (inhibition of isozyme hCA XII, pH not specified in the publication, temperature not specified in the publication); 0.0074 mM for 6-acetyl-7-ethoxy-2H-chromen-2-one (inhibition of isozyme hCA IX, pH not specified in the publication, temperature not specified in the publication); 0.00758 mM for 6-acetyl-7-propoxy-2H-chromen-2-one (inhibition of isozyme hCA IX, pH not specified in the publication, temperature not specified in the publication); 0.0078 mM for 6-acetyl-7-methoxy-2H-chromen-2-one (inhibition of isozyme hCA IX, pH not specified in the publication, temperature not specified in the publication); 0.008015 mM for 7-hydroxy-6-propanoyl-2H-chromen-2-one (inhibition of isozyme hCA IX, pH not specified in the publication, temperature not specified in the publication); 0.00803 mM for 6-acetyl-7-hydroxy-2H-chromen-2-one (inhibition of isozyme hCA IX, pH not specified in the publication, temperature not specified in the publication); 0.0092 mM for coumarin (inhibition of isozyme hCA IX, pH not specified in the publication, temperature not specified in the publication); 0.0584 mM for umbelliferone (inhibition of isozyme hCA XII, pH not specified in the publication, temperature not specified in the publication); 0.0777 mM for 6-acetyl-7-adamantylethoxy-2H-chromen-2-one (inhibition of isozyme hCA XII, pH not specified in the publication, temperature not specified in the publication); 0.1 mM for umbelliferone (inhibition of isozyme hCA IX, pH not specified in the publication, temperature not specified in the publication)
Names used: carbonic anhydrase